# MAPK1 mutation
KEGG variant 5594v1, Homo sapiens
Type: Gain of function
Gene: MAPK1  mitogen-activated protein kinase 1

Variations:
- mutations; OmimVar: 176948

Networks:
- MAPK signaling (nt06526)

Diseases:
- Noonan syndrome (H01738)

References:
- Tartaglia M et al. The molecular genetics of RASopathies: An update on novel disease genes and new disorders. Am J Med Genet C Semin Med Genet 190:425-439 (2022) PMID:36394128
